# HOXA1 (homeobox A1)

Organism: Homo sapiens
Source: CollecTRI
Content: signed transcription factor to target gene interactions collected from curated and text-mined resources

Activated targets (7):
- MYC (MYC proto-oncogene, bHLH transcription factor): TRRUST; PMID 15665309
- BCL2 (BCL2 apoptosis regulator): TRRUST; PMID 12482855, 15665309
- GRB2 (growth factor receptor bound protein 2): GEREDB; PMID 17213808
- MAP2 (microtubule associated protein 2): ExTRI, NTNU curated; PMID 18512762
- PAX3 (paired box 3): ExTRI, GEREDB; PMID 15465489
- PRLR (prolactin receptor): ExTRI, NTNU curated; PMID 23064471
- CCND1 (cyclin D1): GOA, TRRUST; PMID 15665309

Repressed targets (1):
- SOX17 (SRY-box transcription factor 17): GEREDB; PMID 18512762

Targets with no sign in the literature, counted as activated by default (19):
- ABI3 (ABI family member 3): ExTRI; PMID 12662310
- ACTB (actin beta): ExTRI; PMID 7956823
- ADRA1D (adrenoceptor alpha 1D): ExTRI; PMID 8105479
- ALDH1A2 (aldehyde dehydrogenase 1 family member A2): ExTRI; PMID 21497760
- CDH6 (cadherin 6): GEREDB; PMID 9126293
- EPAS1 (endothelial PAS domain protein 1): TRRUST; PMID 17213808
- HOXA1 (homeobox A1): ExTRI; PMID 23435427, 23723417
- HOXA4 (homeobox A4): ExTRI; PMID 7622051
- HOXB1 (homeobox B1): ExTRI; PMID 8999919
- IBSP (integrin binding sialoprotein): ExTRI; PMID 15722554
- IER3 (immediate early response 3): TRRUST; PMID 17213808
- L1CAM (L1 cell adhesion molecule): ExTRI; PMID 7917011
- LAMB1 (laminin subunit beta 1): GEREDB; PMID 10480883
- LYL1 (LYL1 basic helix-loop-helix family member): TRRUST; PMID 19608273
- MITF (melanocyte inducing transcription factor): ExTRI; PMID 23435427
- MT1A (metallothionein 1A): ExTRI; PMID 18512762
- NES (nestin): ExTRI; PMID 18512762
- PCNA (proliferating cell nuclear antigen): TRRUST; PMID 17213808
- RHOB (ras homolog family member B): ExTRI, NTNU curated; PMID 15722554
